BioModels BIOMD0000000685: Wodarz2003 - Cytotoxic T lymphocyte cross-priming

Organism: Homo sapiens
Publication: PMID 12706524
Annotated as: GO:0002250

This a model from the article:
A dynamical perspective of CTL cross-priming and regulation: implications for cancer immunology.
Wodarz D, Jansen VA. Immunol Lett 2003 May 1;86(3):213-27 12706524 ,
Abstract:
Cytotoxic T lymphocytes (CTL) responses are required to fight many diseases such as viral infections and tumors. At the same time, they can cause disease when induced inappropriately. Which factors regulate CTL and decide whether they should remain silent or react is open to debate. The phenomenon called cross-priming has received attention in this respect. That is, CTL expansion occurs if antigen is recognized on the surface of professional antigen presenting cells (APCs). This is in contrast to direct presentation where antigen is seen on the surface of the target cells (e.g. infected cells or tumor cells). Here we introduce a mathematical model, which takes the phenomenon of cross-priming into account. We propose a new mechanism of regulation which is implicit in the dynamics of the CTL: According to the model, the ability of a CTL response to become established depends on the ratio of cross-presentation to direct presentation of the antigen. If this ratio is relatively high, CTL responses are likely to become established. If this ratio is relatively low, tolerance is the likely outcome. The behavior of the model includes a parameter region where the outcome depends on the initial conditions. We discuss our results with respect to the idea of self/non-self discrimination and the danger signal hypothesis. We apply the model to study the role of CTL in cancer initiation, cancer evolution/progression, and therapeutic vaccination against cancers.
This model was taken from the CellML repository and automatically converted to SBML.
The original model was: Wodarz D, Jansen VA. (2003) - version=1.0
The original CellML model was created by:
Catherine Lloyd
The University of Auckland

Compartments: COMpartment (size 1)

Rules and equations
- R = C * A_star / (q * T)
- d(T)/dt = r * T * (1 - T / k) - d * T - gamma * T * C
- d(A)/dt = lambda - delta_1 * A - alpha * A * T
- d(A_star)/dt = alpha * A * T - delta_2 * A_star
- d(C)/dt = eta * A_star * C / (epsilon * C + 1) - q * T * C - mu * C

Parameters
T = 0.1; k = 10; r = 1; d = 0.1; gamma = 1; A = 2; lambda = 1; delta_1 = 0.1; A_star = 2; delta_2 = 1.5; C = 0.3; eta = 2
epsilon = 1; q = 0.5; mu = 0.1; alpha = 0.5